Regulon: MetR regulon
Species: Pseudomonas putida KT2440
Database: RegPrecise 3
Biological process: Methionine biosynthesis
Effector: Homocysteine
Regulator family: LysR
Regulator locus tag: PP1063, PP2696
Regulog: MetR - Pseudomonadaceae
Regulator type: Transcription factor
Regulation mode: repressor (activator)
Size: 11 genes in 6 operons
Method: comparative genomics reconstruction; positions are relative to the first gene's start codon

Regulated operons:
- metF2. Sites: ATTGAGACAAACTCATT at -172 (score 5.2); TTTGAGATGAACCCAAG at -152 (score 4). Genes: metF2 (PP4638): 5,10-methylenetetrahydrofolate reductase (EC 1.5.1.20).
- metE2. Sites: CTTGGGTTCATCTCAAA at -92 (score 4); AATGAGTTTGTCTCAAT at -72 (score 5.2). Genes: metE2 (PP4637): Methionine synthase II, vitamin-B12 independent (EC 2.1.1.14).
- dsbC-hom-thrC. Site: GATGAATGTTTTTCATG at -119 (score 4.7). Genes: dsbC (PP1469): Thiol:disulfide interchange protein DsbC; hom (PP1470): Homoserine dehydrogenase (EC 1.1.1.3); thrC (PP1471): Threonine synthase (EC 4.2.3.1).
- metH. Site: CATGAGCAGTTTTCATG at -98 (score 4.4). Genes: metH (PP2375): 5-methyltetrahydrofolate--homocysteine methyltransferase, B12-dependent (EC 2.1.1.13).
- PF08908-metE2-PF01613-metR. Sites: TGTGAAATAACTTCAAT at -76 (score 3.9); CTTCAATATCATTCATG at -66 (score 4.1). Genes: PF08908 (PP2699): Protein of unknown function DUF1852; metE2 (PP2698): Methionine synthase II, vitamin-B12 independent (EC 2.1.1.14); PF01613 (PP2697): Flavin reductase-like, FMN-binding; metR (PP2696): Homocysteine-responsive transcriptional regulator of methionine metabolism, LysR family.
- metR. Sites: CATGAGAGAAACTCAAT at -57 (score 5.3); CCTGAAAACCCTTCATG at 17 (score 3.8). Genes: metR (PP1063): Homocysteine-responsive transcriptional regulator of methionine metabolism, LysR family.
